6 reactions in ModelSEED biochemistry, ordered through shared intermediates.

1. NADPH + O2 + H+ + Isoliquiritigenin => H2O + NADP + Butein
  RXN-8009.c, rxn24561; EC 1.14.13.-
2. Butein + UDP-GLUCOSE => UDP + H+ + butein 4'-glucoside
  RXN-8011.c, rxn24566; EC 2.4.1.-; dG'0 -19.0 +/- 0.4 kcal/mol (eQuilibrator)
3. Isoliquiritigenin + UDP-GLUCOSE => UDP + H+ + isoliquiritigenin 4'-glucoside
  RXN-8010.c, rxn24564; EC 2.4.1.-; dG'0 -19.0 +/- 0.4 kcal/mol (eQuilibrator)
4. UDP-glucose + Isoliquiritigenin => UDP + H+ + isoliquiritigenin 4'-glucoside
  RXN-8010.c.metaexp.CPD-12575, rxn37344; EC 2.4.1.-; dG'0 -18.4 +/- 0.5 kcal/mol (eQuilibrator)
5. O2 + Isoliquiritigenin + Reduced flavin <=> H2O + H+ + Butein + Flavin
  unnamed reaction, rxn42979
6. UDP-glucose + Butein => UDP + H+ + butein 4'-glucoside
  RXN-8011.c.metaexp.CPD-12575, rxn37345; EC 2.4.1.-; dG'0 -18.4 +/- 0.5 kcal/mol (eQuilibrator)

Name of this MetaCyc pathway: 6'-deoxychalcone metabolism
Classes: Chalcone Biosynthesis; Flavonoid Biosynthesis; Phenylpropanoid Derivative Biosynthesis; Secondary Metabolite Biosynthesis